vcanb (ZFIN:ZDB-GENE-030131-2185)
GO-CAM causal activity model. Organism: Danio rerio.

Annotated activities:
- vcanb acts causally upstream of or within skeletal system development [mutant phenotype: PMID 15003632]
- vcanb acts causally upstream of or within intramembranous ossification [mutant phenotype: PMID 15003632]